Pathway: glycine biosynthesis
Organism: Desulfotalea psychrophila (strain LSv54 / DSM 12343)

Class: Amino-acid biosynthesis

Sub-pathway: glycine from L-serine
Step 1 of 1: Serine hydroxymethyltransferase, gene glyA (DP1875), UniProt Q6AM21, EC 2.1.2.1
  (6R)-5,10-methylene-5,6,7,8-tetrahydrofolate + glycine + H2O = (6S)-5,6,7,8-tetrahydrofolate + L-serine [RHEA:15481]
  Cofactors: pyridoxal 5'-phosphate
  Location: Cytoplasm
  Evidence for the pathway: by sequence model
